Organism: Plasmodium falciparum (isolate 3D7)

Sub-pathway: GMP from XMP (L-Gln route)
Step 1 of 1: GMP synthase [glutamine-hydrolyzing], gene GMPS, UniProt Q8IJR9, EC 6.3.5.2
  XMP + L-glutamine + ATP + H2O => GMP + L-glutamate + AMP + diphosphate + 2 H(+) [RHEA:11680] PMID:17868038, PMID:21413787, PMID:26592566, PMID:32358899
  Cofactors: Mg(2+)
  Regulation: The GATase domain is allosterically activated by the binding of substrates, ATP and XMP, to the ATPPase domain, thus ensuring that glutamine hydrolysis occurs only when the ATPPase domain is primed to receive ammonia (PubMed:17868038, PubMed:32358899). Inhibited by Na(+) (PubMed:17868038). Inhibited by the reaction product GMP (PubMed:17868038).
  Function: Catalyzes the conversion of xanthine monophosphate (XMP) to GMP in the presence of glutamine and ATP through an adenyl-XMP intermediate, which is the final step of de novo synthesis of GMP (PubMed:17868038, PubMed:21413787, PubMed:26592566, PubMed:32358899). The conversion of XMP to GMP involves the coordinated action of the glutamine amidotransferase (GATase) domain that catalyzes the hydrolysis of the amide side chain of glutamine producing ammonia and the ATP pyrophosphatase (ATPPase) domain that catalyzes the synthesis of adenyl-XMP intermediate from ATP (PubMed:17868038, PubMed:21413787, PubMed:26592566, PubMed:32358899). The ammonia produced by the GATase domain is tunnelled to the ATP-PPase domain where it attacks the adenyl-XMP intermediate generating GMP (PubMed:17868038, PubMed:21413787, PubMed:26592566, PubMed:32358899).
  Evidence for the pathway: curator inference (PMID:17868038, PMID:21413787, PMID:26592566, PMID:32358899)

Pathway: GMP biosynthesis (purine metabolism) in Plasmodium falciparum (isolate 3D7).
